Curated chemical-gene interactions, Comparative Toxicogenomics Database
Organism: Danio rerio

Effects on cell and tissue processes:
- [mefentrifluconazole affects glucuronoside metabolic process] which affects the abundance of the compound, in Liver (PMID 34999168)

Compound: oroxylin A-7-O-glucuronide (MeSH C000596749)
